GMP biosynthesis via salvage pathway in Haemophilus influenzae (strain ATCC 51907 / DSM 11121 / KW20 / Rd)

Class: Purine metabolism

Sub-pathway: GMP from guanine
Step 1 of 1: Xanthine-guanine phosphoribosyltransferase, gene gpt1 (HI_0674), UniProt P43859, EC 2.4.2.-, 2.4.2.22
  guanine + 5-phospho-alpha-D-ribose 1-diphosphate => GMP + diphosphate [RHEA:25424]
  xanthine + 5-phospho-alpha-D-ribose 1-diphosphate => XMP + diphosphate [RHEA:10800]
  hypoxanthine + 5-phospho-alpha-D-ribose 1-diphosphate => IMP + diphosphate [RHEA:17973]
  Cofactors: Mg(2+)
  Location: Cell inner membrane; Peripheral membrane protein
  Function: Acts on guanine, xanthine and to a lesser extent hypoxanthine.
  Function: Purine salvage pathway enzyme that catalyzes the transfer of the ribosyl-5-phosphate group from 5-phospho-alpha-D-ribose 1-diphosphate (PRPP) to the N9 position of the 6-oxopurines guanine and xanthine to form the corresponding ribonucleotides GMP (guanosine 5'-monophosphate) and XMP (xanthosine 5'-monophosphate), with the release of PPi. To a lesser extent, also acts on hypoxanthine.
  Evidence for the pathway: by sequence model
